Acarbose biosynthesis in Actinoplanes sp. SE50/110
Complete biosynthetic pathway to the antidiabetic drug acarbose. Takeshi Tsunoda, et al. Nat Commun. 2022;13:3455. PMC9200736, F1

a Acarbose biosynthetic gene cluster from Actinoplanes sp. SE50/110; b Proposed acarbose biosynthetic pathways. The thick purple arrows (shaded in blue) indicate steps that have been characterized biochemically prior to this study. The blue and red arrows indicate previously proposed pathways. The thick black arrows (shaded in yellow) show the pathway elucidated in this study. SH7P, sedoheptulose 7-phosphate; EEV, 2-epi-5-epi-valiolone; EEV7P, 2-epi-5-epi-valiolone 7-phosphate; EV7P, 5-epi-valiolone 7-phosphate; V1P, valienol 1-phosphate; V7P, valienol 7-phosphate; 1-epi-V7P, 1-epi-valienol 7-phosphate; V1,7PP, valienol 1,7-diphosphate; 1-epi-V1,7PP, 1-epi-valienol 1,7-diphosphate; NDP-V, nucleoside diphosphate-valienol; NDP-V7P, nucleoside diphosphate-valienol 7-phosphate; NDP-1-epi-V7P, nucleoside diphosphate-1-epi-valienol 7-phosphate; dTDP-4a6dGlc, dTDP-4-amino-4,6-dideoxyglucose; 4-aminoDGG, O-4-amino-(4,6-dideoxy-α-D-glucopyranosyl)-(1→4)-O-α-D-glucopyranosyl-(1→4)-D-glucopyranose.
